Pathway figure: Possible fates of abandoned replication forks
Paper: Resolving Toxic DNA repair intermediates in every E. coli replication cycle: critical roles for RecG, Uup and RadD. Zachary J Romero, et al. Nucleic Acids Res. 2020 Sep 4;48(15):8445-8460. PMC7470958, F1

Caption: Possible fates of abandoned replication forks. (A) The formation of post replication gaps by lesion skipping. Gaps generated by lesion skipping can be filled either by RecA-mediated homologous recombination or RecA-independent template switching. Synthesis is initiated from an undamaged template. Resolution of this intermediate can yield either crossover or non-crossover products. (B) The process of replication fork reversal and Holliday junction formation. The lesion can be re-incorporated into the parental duplex to grant other repair pathway access. The lesion can also be bypassed by nascent strand template switching on the free end of the Holliday junction.
